Organism: Homo sapiens
Source: Ramilowski location, location

Members (3):
1. CCIN, CYLC1, CYLC2

Category: perinuclear theca